Text mining of the figure suggests these Homo sapiens genes: ATF6, EIF2A, XBP1, ATF4, AGR2, TRAF2, MUC2, EGFR

Caption: Major UPR pathways initiated from the ER and the potential role of AGR2 in interacting with EGFR and MUC2. ATF6 = activating transcription factor 6; AKT = protein kinase B; ATF4 = activating transcription factor 4; AGR2 = anterior gradient 2; Bip = immunoglobulin heavy chain-binding protein; CHOP = CCAAT enhancer-binding protein homologous protein; ER = endoplasmic reticulum; eIF2α = eukaryotic translation initiation factor 2 subunit-α; EGFR = epidermal growth factor receptor; ERAD = ER-associated protein degradation; GRP78 = glucose regulated protein 78; IRE1 = inositol requiring enzyme 1; JNK = c-Jun N-terminal kinase; MUC2 = mucin 2; mTORC1 = mammalian target of rapamycin complex 1; PERK = protein kinase RNA-like ER kinase; S1P = site-1 protease; S2P = site-2 protease; TRAF2 = tumor necrosis factor receptor-associated factor 2; UPR = unfolded protein response; XBP1s = X-box binding protein 1s.
Paper: New insights into the unfolded protein response (UPR)-anterior gradient 2 (AGR2) pathway in the regulation of intestinal barrier function in weaned piglets. Feng Zhang, et al. Anim Nutr. 2023 Dec;15(NA):NA. PMC10685161, F1
Pathway figure: Major UPR pathways initiated from the ER and the potential role of AGR2 in interacting with EGFR and MUC2
